Pathway figure: Biosynthetic pathway of human melanin () and (B) of Cryptococcus neoformans melanin ()
Paper: Differential Antifungal Activity of Human and Cryptococcal Melanins with Structural Discrepancies. Néstor Correa, et al. Front Microbiol. 2017;8:1292. PMC5504158, F1

Caption: (A) Biosynthetic pathway of human melanin () and (B) of Cryptococcus neoformans melanin ().
